5,6,7,8-tetrahydrosarcinapterin biosynthesis: steps and enzymes across species

Class: Cofactor biosynthesis. Curated in 4 organisms.

Members:
- Tetrahydromethanopterin:alpha-L-glutamate ligase (EC 6.3.2.33), 4 proteins: 5,6,7,8-tetrahydromethanopterin + L-glutamate + ATP = 5,6,7,8-tetrahydrosarcinapterin + ADP + phosphate + H(+)
